# LHX4 (LIM homeobox 4)

Organism: Homo sapiens
Source: CollecTRI
Content: signed transcription factor to target gene interactions collected from curated and text-mined resources

Activated targets (2):
- POU1F1 (POU class 1 homeobox 1): DoRothEA-A, GOA, SIGNOR, TRRUST; PMID 15998782
- CGA (glycoprotein hormones, alpha polypeptide): ExTRI, NTNU curated; PMID 17667940

Targets with no sign in the literature, counted as activated by default (5):
- AFP (alpha fetoprotein): ExTRI; PMID 21965270
- FOXL2 (forkhead box L2): ExTRI; PMID 16840539
- LHX4 (LIM homeobox 4): ExTRI; PMID 18053794
- IFT172 (intraflagellar transport 172): ExTRI; PMID 10788441
- GH1 (growth hormone 1): ExTRI; PMID 15998782, 18445675
